Mitochondrial FAD carrier protein FLX1 (FLX1, YIL134W, UniProt P40464)

Organism: Saccharomyces cerevisiae S288C
Location: Mitochondrion inner membrane; Multi-pass membrane protein
General function: Involved in binding
Specific function: Transport of FAD from the cytosol to the mitochondrial matrix